Possible Drosophila melanogaster genes, matched automatically to the figure's text: Cor, ha, Su(H)

Caption: Core components of the canonical Notch signaling pathway in Drosophila. The two Notch ligands encoded by the Serrate (Ser) and Delta (Dl) genes (upper cell) interact with an adjacent cell expressing the Notch receptor. The Notch receptor is proteolytically cleaved by a Furin protease in the Golgi and exists at the cell surface as a proteolytically cleaved heterodimer consisting of a large ectodomain and a membrane-tethered intracellular domain. The receptor/ligand interaction induces additional proteolytic cleavages by ADAM-family metalloproteases and the gamma-secretase complex in the membrane-tethered intracellular domain. The final cleavage, catalyzed by gamma-secretase, frees the Notch intracellular domain (NICD) from the cell membrane. NICD translocates to the nucleus, where it forms a complex with the Supressor of Hairless (Su(H)) protein, displacing a histone deacetylase (HDAc)/corepressor (CoR) complex from the Su(H) protein. Components of an activation complex such as the Mastermind (MAM) protein and histone acetyltransferases (HAc) are recruited to the NICD/Su(H) complex, leading to the transcriptional activation of Notch target genes.
Paper: Notch Signaling during Oogenesis in Drosophila melanogaster . Jingxia Xu, et al. Genet Res Int. 2012;2012:648207. PMC3376496, Figure 1
Pathway figure: Core components of the canonical Notch signaling pathway in Drosophila
